Caption: (A) Schematic of A46 terminal pathway manipulations through DCZ infusion (100nM) in A32, A32v or A25 of the marmoset. (B) DCZ infusion into A32 reduced the total responses marmosets made in comparison to the previous day, with DCZ into A32v and A25 showing no effect (n=6, rmANOVA, region*treatment interaction, F(1.73, 8.63)=33.17, p<0.001, η2= 0.869; post-hoc: A32 Veh vs DCZ, p=0.001, d=2.77; A32 DCZ vs A32v DCZ, p=0.003, d=2.78; A32 DCZ vs A25 DCZ, p=0.004, d=2.65). (C) Schematic for assessing A25’s involvement in A46 to A32 pathway induced motivational deficits through A25 ketamine infusion. (D) Intra-A25 ketamine infusion blocked the ability of an A32 DCZ infusion from reducing responses (n=4, rmANOVA, pretreat x treat interaction, F(1,3)=15.31, p=0.030, η2= 0.836; post-hoc: Sal/Veh vs Sal/DCZ, p=0.014, d=2.60; Sal/DCZ vs Ket/DCZ, p=0.019, d=2.32; Sal/Veh vs Ket/Veh, p=0.461). Data are displayed as mean ± SEM and individual data points with significant Sidak corrected post-hoc comparisons indicated by *
Paper: Dysfunction in primate dorsolateral prefrontal area 46 affects motivation and anxiety. Christian M Wood, et al. Science. 2025 Aug 21;389(6762). PMC7618107, F2
Pathway figure: Inactivation of an A46 to A32 pathway reduces appetitive motivation with this effect blocked by a ketamine infusion in A25
